Pyridoxine 5'-phosphate biosynthesis in Geobacter metallireducens (strain ATCC 53774 / DSM 7210 / GS-15)

Class: Cofactor biosynthesis

Sub-pathway: pyridoxine 5'-phosphate from D-erythrose 4-phosphate
Step 4 of 5: 4-hydroxythreonine-4-phosphate dehydrogenase, gene pdxA (Gmet_3404), UniProt Q39Q58, EC 1.1.1.262
  4-(phosphooxy)-L-threonine + NAD(+) = 3-amino-2-oxopropyl phosphate + CO2 + NADH [RHEA:32275]
  Cofactors: Zn(2+), Mg(2+), Co(2+)
  Location: Cytoplasm
  Evidence for the pathway: by sequence model
Step 5 of 5: Pyridoxine 5'-phosphate synthase, gene pdxJ (Gmet_1885), UniProt Q39UG0, EC 2.6.99.2
  3-amino-2-oxopropyl phosphate + 1-deoxy-D-xylulose 5-phosphate = pyridoxine 5'-phosphate + phosphate + 2 H2O + H(+) [RHEA:15265]
  Location: Cytoplasm
  Function: Catalyzes the complicated ring closure reaction between the two acyclic compounds 1-deoxy-D-xylulose-5-phosphate (DXP) and 3-amino-2-oxopropyl phosphate (1-amino-acetone-3-phosphate or AAP) to form pyridoxine 5'-phosphate (PNP) and inorganic phosphate.
  Evidence for the pathway: by sequence model
